Compound: Secalciferol
KEGG compound C07712
Also called: 24(R),25-Dihydroxyvitamin D3; (24R),25-Dihydroxyvitamin D3; (3S,5Z,7E,24R)-9,10-Secocholesta-5,7,10-triene-3,24,25-triol

Properties
- Formula: C27H44O3
- Exact mass: 416.3290
- Mol weight: 416.64

Reactions
- Calcidiol + 2 Reduced adrenal ferredoxin + 2 H+ + Oxygen <=> Secalciferol + 2 Oxidized adrenal ferredoxin + H2O (R09516, EC 1.14.15.16)
- Secalciferol + 2 Reduced adrenal ferredoxin + 2 H+ + Oxygen <=> Calcitetrol + Oxidized adrenal ferredoxin + H2O (R11324, EC 1.14.15.18)

Pathways
- Steroid biosynthesis (map00100)
- Metabolic pathways (map01100)
- Biosynthesis of secondary metabolites (map01110)

Classification
- Lipids > ST  Sterol lipids > ST03 Secosteroids > ST0302 Vitamin D3 and derivatives

Comment
- Same as: D00628

Cross-references
- CAS: 55721-11-4
- PubChem: 9914
- LIPIDMAPS: LMST03020273
- NIKKAJI: J458.721I
